NEAT1 (Homo sapiens): relations recorded in Comparative Toxicogenomics Database
Gene-to-gene relations here were derived automatically, often by joining two papers through a shared chemical. They need not mean that one gene acts on the other.

NEAT1 catalyses a step that follows the step catalysed by SLC31A1 [PMID 25594011, 27270317].
NEAT1 changes the state of CASP3 [PMID 29575151, 34687491].
NEAT1 controls expression of ABCG2 [PMID 30291867]; BAX [PMID 29575151, 34687491]; BCL2 [PMID 29575151, 34687491]; CD44 [PMID 30291867]; CTNNB1 [PMID 30291867]; GSK3B [PMID 30291867]; IL1B [PMID 31228597, 34508910]; IL6 [PMID 31228597, 34508910]; MMP2 [PMID 30291867]; MMP9 [PMID 30291867]; NANOG [PMID 30291867]; POU5F1 [PMID 30291867]; PROM1 [PMID 30291867]; SNCA [PMID 29575151]; SOX2 [PMID 30291867]; SP1 [PMID 34508910]; TNF [PMID 31228597, 34508910].
NEAT1 has its expression controlled by NOG [PMID 27188386]; PIK3CA [PMID 20453058].
NEAT1 has its state changed by CYP2A6 [PMID 23825647].
NEAT1 is affected by (-)-epigallocatechin 3-gallate [PMID 27270317]; 17beta-estradiol [PMID 19167446]; 2,2',5,5'-tetrachlorobiphenyl [PMID 36804509]; 4-hydroxyphenyl retinamide [PMID 15958647]; 4-octylphenol [PMID 37207816]; Copper [PMID 20971185]; DDT [PMID 25014179]; Delta(9)-tetrahydrocannabinol [PMID 18454173]; Enterolactone [PMID 19167446]; Lactic Acid [PMID 30851411]; Monomethyl phthalate [PMID 29385630]; N,N-diethyl-m-toluamide [PMID 28991164]; N-methyl-4-phenylpyridinium [PMID 29575151, 31228597, 34508910]; Nicotine [PMID 23825647]; acrolein [PMID 32699268, 32845096]; aflatoxin B1 [PMID 19770486, 21641981, 22100608, 30157460]; all-trans-retinoic acid [PMID 21934132]; alpha-pinene [PMID 32699268]; aristolochic acid A [PMID 33212167]; belinostat [PMID 26272509, 27188386]; benzo[a]pyrene [PMID 21871943, 26238291]; benzo[a]pyrene diol epoxide I [PMID 19150397, 20018196]; benzo[e]pyrene [PMID 30157460]; birabresib [PMID 35486664]; bisphenol A [PMID 30903817, 30951980, 32156529, 35598803, 36232920, 38074096].
NEAT1 is affected by bortezomib [PMID 20977926]; cisplatin [PMID 27392435]; coumestrol [PMID 19167446]; crocidolite asbestos [PMID 18687144]; dieldrin [PMID 31068361]; diuron [PMID 35967413]; dorsomorphin [PMID 27188386]; entinostat [PMID 26272509, 27188386]; fenofibrate [PMID 31311324]; fipronil [PMID 28991164]; genistein [PMID 26865667]; hydralazine [PMID 17183730]; lipopolysaccharide [PMID 34687491]; melphalan [PMID 22363485]; mercury dibromide [PMID 26272509, 27188386]; methapyrilene [PMID 30157460]; methylmercury chloride [PMID 23179753, 26272509, 27188386, 28001369]; methylparaben [PMID 31745603]; mono(2-ethyl-5-oxohexyl) phthalate [PMID 34478338]; mono(5-carboxy-2-ethylpentyl) phthalate [PMID 34478338]; naphthoquinone [PMID 23811387]; ozone [PMID 32699268, 32845096]; p-chloromercuribenzoic acid [PMID 26272509, 27188386]; panobinostat [PMID 26272509, 27188386]; paracetamol [PMID 26497421, 29067470].
NEAT1 is affected by paraquat [PMID 31311324, 35182771]; pentanal [PMID 26079696]; perfluorooctane-1-sulfonic acid [PMID 27153767]; phenylmercury acetate [PMID 26272509, 27188386]; pirinixic acid [PMID 18518955, 20813756, 23811191]; propofol [PMID 35238236]; silicon dioxide [PMID 34766707]; simvastatin [PMID 31311324]; sodium arsenite [PMID 34032870]; tert-butyl hydroperoxide [PMID 31311324]; trichostatin A [PMID 24935251, 26272509, 27188386]; ursodeoxycholic acid [PMID 18422935]; valproic acid [PMID 17183730, 19101580, 23179753, 24383497, 24935251, 25979313 and 4 more]; volatile organic compound [PMID 32699268]; vorinostat [PMID 26272509, 27188386].